Complex: KDR-VEGF145 complex
Species: Homo sapiens
Database: CORUM
Description: VEGF-A binding to VEGFR2 triggers distinct patterns of ubiquitylation, proteolysis and clearance within the endosome-lysosome system. VEGF-A isoforms had distinct properties in regulating VEGFR2 endocytosis at the plasma membrane, it was predicted that VEGF-A-stimulated VEGFR2 degradation was isoform-specific. It was confirmed that this was indeed true: VEGF-A121 showed negligible effects on VEGFR2 degradation; however, VEGF-A165 or VEGF-A145 showed a similar 30% reduction in total VEGFR2 levels after 120min. VEGF-A isoforms promoted differential patterns of VEGFR2 ubiquitylation, proteolysis and terminal degradation (PMID:7044325). VEGF-A145 is a splice variant of VEGFA.
Synonyms: VEGF-A145-VEGFR2 complex
Functions: angiogenesis; cell surface receptor protein tyrosine kinase signaling pathway; vascular endothelial growth factor signaling pathway; vascular endothelial growth factor receptor signaling pathway
Drugs: The tyrosine kinase inhibitor axitinib is a selective inhibitor of VEGFR-1 (FLT1), -2 (KDR) and -3 (FLT4). Binding of axitinib to the kinase domain of VEGF receptors stabilizes an inactive conformation of the kinase, thus inhibiting signal transduction by VEGF (PMID: 19876699). The VEGFR2 tyrosine kinase inhibitor lenvatinib (E7080) is a potent inhibitor of angiogenesis via inhibition of VEGF/KDR and SCF/KIT signaling (PMID: 17943726; 25197551). Nintedanib (BIBF 1120) is a VEGFR2 (KDR)-kinase inhibitor. By binding to the ATP-binding site of VEGFR2 (KDR) VEGFR activation is blocked. Treatment of VEGF-stimulated endothelial cells with BIBF 1120 resulted in inhibition of cell proliferation and apoptosis and affects tumor vessel density and pericytes (PMID: 18559524; 25474320). Ramucirumab (IMC-1121B) is a fully humanized IgG1 monoclonal antibody, targeting the extracellular domain of VEGF receptor 2 (VEGFR2). (PMID: 23803182). By binding to VEGFR2 ramucirumab blocks the interaction with the VEGFR2 ligands, including VEGF-A, VEGF-C, and VEGF-D (PMID: 38239196), resulting in potent inhibition of VEGF signaling pathway (PMID: 16682007). Regorafenib (BAY 73-4506) inhibits VEGFR2 and VEGFR3 autophosphorylation in serum-deprived HuVECs and HuLECs following stimulation with VEGF-A or VEGF-C (PMID: 27734608; 24347491). Ranibizumab binds to all isoforms of VEGFA and inhibits the binding of VEGFR2 (KDR) to the ligand (PMID: 27234973). The monoclonal antibody bevacizumab binds to all isoforms of VEGFA and prevents the interaction with VEGFR-1 and VEGFR-2 to inhibit the activation of VEGFR signaling pathways that promote angiogenesis (PMID: 38239196; 27234973; 24445500). Brolucizumab binds to all isoforms of VEGF-A and blocks binding to VEGFR2. (PMID: 38239196; 31537892; 33197916). Faricimab is a bispecific heterodimeric antibody which binds simultanously to VEGF and to angiopoietin-2 (Ang-2) and prevents the interaction of VEGF with VEGFR2 as well as the interaction of Ang-2 with TIE2. Faricimab is designed for the treatment of ocular diseases (PMID: 38239196). Aflibercept forms a homogenous 1:1 complex with multiple VEGFR1 and VEGFR2 ligands, including VEGF-A, -B, -C, -D and PlGF thereby blocking not only the amino acids necessary for VEGFR1/R2 binding but also occludes the heparin-binding site on VEGF165 (PMID: 38239196; 27234973).
Purification: affinity chromatography technology
Reference: PMID 27044325

Subunits (2):
- VEGFA (vascular endothelial growth factor A): Vascular endothelial growth factor A, long form
- KDR (kinase insert domain receptor): Vascular endothelial growth factor receptor 2
